MNXR137544: mycolic-acid-conglomeration-flux

Reaction: Mycolate compounds (all) (MNXM1934) = methoxy-meroacid-3-mycolate (MNXM8874)
Not balanced or not checked.
Compounds:
- Mycolate compounds (all) (MNXM1934; biggM:rmyc)
- methoxy-meroacid-3-mycolate (MNXM8874; seedM:cpd16963)

The same reaction in each source database:
- ModelSEED rxn13503 (mycolic-acid-conglomeration-flux; MYCFLUX6): methoxy-meroacid-3-mycolate = mycolate compounds (all)
